A KEGG ortholog group

[Pathways]
Base excision repair (map03410)
Non-homologous end-joining (map03450)

[Functional classification]
KEGG Orthology (KO) > Brite Hierarchies > Protein families: genetic information processing > DNA repair and recombination proteins
Enzymes > 2. Transferases > 2.7  Transferring phosphorus-containing groups > 2.7.7  Nucleotidyltransferases > 2.7.7.7  DNA-directed DNA polymerase
DNA repair and recombination proteins > Eukaryotic type > SSBR (single strand breaks repair) > BER (base exicision repair) > Other BER factors
DNA repair and recombination proteins > Eukaryotic type > DSBR (double strand breaks repair) > NHEJ (non-homologous end-joining) > X-family DNA polymerases
DNA polymerases [br01612.html] > DNA polymerases in prokaryotes, eukaryotes and viruses

The ortholog described above: DNA polymerase lambda
KEGG ortholog K03512
Symbol: POLL
EC: 2.7.7.7, 4.2.99.-

[Genes in model organisms]
Homo sapiens (human): POLL
Mus musculus (house mouse): Poll
Arabidopsis thaliana (thale cress): Pol{lambda}
Rattus norvegicus (rat): Poll
Danio rerio (zebrafish): poll
Oryza sativa japonica (Japanese rice): OsPolL

[Cross-references]
GO: 0003887

[References]
Garcia-Diaz M et al. Identification of an intrinsic 5'-deoxyribose-5-phosphate lyase activity in human DNA polymerase lambda: a possible role in base excision repair. J Biol Chem 276:34659-63 (2001) doi:10.1074/jbc.M106336200
Maga G et al. DNA elongation by the human DNA polymerase lambda polymerase and terminal transferase activities are differentially coordinated by proliferating cell nuclear antigen and replication protein A. J Biol Chem 280:1971-81 (2005) doi:10.1074/jbc.M411650200
